RHEA:57492: propanoyl-CoA + oxaloacetate + H2O = 2-methylcitrate + CoA + H(+)

Participants:
- propanoyl-CoA [propionyl-CoA(4−)]: CHEBI:57392; formula C24H36N7O17P3S, charge -4; SMILES CCC(=O)SCCNC(=O)CCNC(=O)[C@H](O)C(C)(C)COP(=O)([O-])OP(=O)([O-])OC[C@H]1O[C@@H](n2cnc3c(N)ncnc32)[C@H](O)[C@@H]1OP(=O)([O-])[O-]
- oxaloacetate [oxaloacetate(2−)]: CHEBI:16452; formula C4H2O5, charge -2; SMILES O=C([O-])CC(=O)C(=O)[O-]
- H2O [water]: CHEBI:15377; formula H2O, charge 0; SMILES O
- 2-methylcitrate [2-methylcitrate(3−)]: CHEBI:15598; formula C7H7O7, charge -3; SMILES CC(C(=O)[O-])C(O)(CC(=O)[O-])C(=O)[O-]
- CoA [coenzyme A(4−)]: CHEBI:57287; formula C21H32N7O16P3S, charge -4; SMILES CC(C)(COP(=O)([O-])OP(=O)([O-])OC[C@H]1O[C@@H](n2cnc3c(N)ncnc32)[C@H](O)[C@@H]1OP(=O)([O-])[O-])[C@@H](O)C(=O)NCCC(=O)NCCS
- H(+) [hydron]: CHEBI:15378; formula H, charge 1; SMILES [H+]
Reaction SMILES (left to right): CCC(=O)SCCNC(=O)CCNC(=O)[C@H](O)C(C)(C)COP(=O)([O-])OP(=O)([O-])OC[C@H]1O[C@@H](N2C=NC3=C2N=CN=C3N)[C@H](O)[C@@H]1OP(=O)([O-])[O-].O=C([O-])CC(=O)C(=O)[O-].[H]O[H]>>CC(C(=O)[O-])C(O)(CC(=O)[O-])C(=O)[O-].CC(C)(COP(=O)([O-])OP(=O)([O-])OC[C@H]1O[C@@H](N2C=NC3=C2N=CN=C3N)[C@H](O)[C@@H]1OP(=O)([O-])[O-])[C@@H](O)C(=O)NCCC(=O)NCCS.[H+]
Status: approved, chemically balanced.
General form of 1 reaction(s):
- propanoyl-CoA + oxaloacetate + H2O = (2S,3S)-2-methylcitrate + CoA + H(+) (RHEA:23780)

Enzymes curated in Swiss-Prot (1 proteins, 1 organisms):
- Bacillus subtilis (strain 168): mmgD, Citrate/2-methylcitrate synthase (P45858; experimental; PMID:28956599)

Literature: PMID:28956599
